6-(4-hydroxy-3-(trifluoromethyl)phenyl)-1-naphthol
Mus musculus, Comparative Toxicogenomics Database, MeSH C569669

6-(4-hydroxy-3-(trifluoromethyl)phenyl)-1-naphthol results in decreased activity of protein:
- Hsd17b2 (PMID 21972996)
